Pathway figure: IL-6R/gp130/STAT3 signaling pathway
Paper: Reactive Oxygen Species-Mediated Tumor Microenvironment Transformation: The Mechanism of Radioresistant Gastric Cancer. Huifeng Gu, et al. Oxid Med Cell Longev. 2018;2018:5801209. PMC5892229, F3

Caption: The IL-6R/gp130/STAT3 signaling pathway. The IL-6 secreted by tumor cells and CAFs through the ROS-mediated NF-κB signaling pathway can promote tumor metastasis, radioresistance, and CSC self-renewal. IL-6 promotes GC metastasis and CSC self-renewal through the classical IL-6R/gp130/STAT3 signaling pathway.
